A drug

Properties:
* Formula: C6536H10104N1756O2046S42
* Exact mass: 147272.8844
* Mol weight: 147363.51
* Type: Peptide
* Sequence: (Heavy chain) EVQLVESGGG LVKPGGSLRL SCAASGFTFR SYGMNWVRQA PGKGLEWVSG ISSSGSYIYY ADSVKGRFTI SRDNAKNSLY LQMNSLRAED TAVYYCARDG GRTSYTATAH NWFDPWGQGT LVTVSSASTK GPSVFPLAPS SKSTSGGTAA LGCLVKDYFP EPVTVSWNSG ALTSGVHTFP AVLQSSGLYS LSSVVTVPSS SLGTQTYICN VNHKPSNTKV DKKVEPKSCD KTHTCPPCPA PELLGGPSVF LFPPKPKDTL MISRTPEVTC VVVDVSHEDP EVKFNWYVDG VEVHNAKTKP REEQYNSTYR VVSVLTVLHQ DWLNGKEYKC KVSNKALPAP IEKTISKAKG QPREPQVYTL PPSRDELTKN QVSLTCLVKG FYPSDIAVEW ESNGQPENNY KTTPPVLDSD GSFFLYSKLT VDKSRWQQGN VFSCSVMHEA LHNHYTQKSL SLSPGK (Light chain) DIVMTQSPDS LAVSLGERAT INCKSSQSVL FSSNNKNYLA WYQQKPGQPP KLLIYWASTR ESGVPDRFSG SGSGTDFTLT ISSLQAEDVA VYYCQQHASA PPTFGGGTKV EIKRTVAAPS VFIFPPSDEQ LKSGTASVVC LLNNFYPREA KVQWKVDNAL QSGNSQESVT EQDSKDSTYS LSSTLTLSKA DYEKHKVYAC EVTHQGLSSP VTKSFNRGEC (Disulfide bridge: H22-H96, H153-H209, H229-L220, H235-H'235, H238-H'238, H270-H330, H376-H434, H'22-H'96, H'153-H'209, H'229-L'220, H'270-H'330, H'376-H'434, L23-L94, L140-L200, L'23-L'94, L'140-L'200)

Efficacy:
* Antineoplastic

Targets:
* IL27

Pathways of the targets:
* Cytokine-cytokine receptor interaction (hsa04060)
* JAK-STAT signaling pathway (hsa04630)
* Th17 cell differentiation (hsa04659)

The drug described above: Casdozokitug (USAN/INN)
KEGG drug D12784

Classification:
* Target-based classification of drugs > Cytokines and receptors > Cytokines > Interleukins > IL27

Cross-references:
* CAS: 2643331-37-5
* PubChem: 497621197
